cucurbitacin E
Mus musculus, Comparative Toxicogenomics Database, MeSH C102326

Interactions in context:
- cucurbitacin E inhibits the reaction [Thioacetamide results in increased expression of ACTA2 protein] (PMID 27363783)
- cucurbitacin E inhibits the reaction [Thioacetamide results in increased phosphorylation of MTOR protein] (PMID 27363783)
- cucurbitacin E inhibits the reaction [Thioacetamide results in increased phosphorylation of RPS6KB1 protein] (PMID 27363783)
- cucurbitacin E inhibits the reaction [Thioacetamide results in increased expression of TIMP1 protein] (PMID 27363783)

Effects on cell and tissue processes:
- cucurbitacin E inhibits the reaction [Thioacetamide results in increased activation of protein kinase B activity], in Liver (PMID 27363783)
- cucurbitacin E inhibits the reaction [Thioacetamide results in increased positive regulation of collagen biosynthetic process], in Liver (PMID 27363783)
- cucurbitacin E inhibits the reaction [Thioacetamide results in increased positive regulation of phosphatidylinositol 3-kinase signaling], in Liver (PMID 27363783)
- cucurbitacin E inhibits the reaction [Thioacetamide results in decreased positive regulation of protein serine/threonine kinase activity], in Hepatic Stellate Cells, Cell Line (PMID 27363783)
